3-C-gluc-tautomer-2-hydroxyflavanones (cpd36168) in ModelSEED biochemistry

formula C21H16O10R6, charge 0; SMILES *c1c(*)c(*)c(C(=O)C(*)C(=O)c2c(O)cc(O)c([C@@H]3O[C@H](CO)[C@@H](O)[C@H](O)[C@H]3O)c2O)c(*)c1*

Synonyms: a 3-C-glucosyl-open circular tautomer of 2-hydroxyflavanone

MetaCyc 3-C-gluc-tautomer-2-hydroxyflavanones

Formed in:
- UDP-glucose + 2-Hydroxyflavanones <=> UDP + H+ + 3-C-gluc-tautomer-2-hydroxyflavanones (rxn40749, EC 2.4.1.dc)
- UDP-glucose + Open-tautomer-2-hydroxyflavanones <=> UDP + H+ + 3-C-gluc-tautomer-2-hydroxyflavanones (rxn42457)
Consumed in:
- 3-C-gluc-tautomer-2-hydroxyflavanones <=> H2O + H+ + 8-C-glucosyl-flavone (rxn45868)
- 3-C-gluc-tautomer-2-hydroxyflavanones <=> H2O + H+ + CPD-20048 (rxn47662)